biosintesis esteroides in Piscirickettsia salmonis
Subsystem of Fuentealb2016 - Genome-scale metabolic reconstruction (iPF215) of Piscirickettsia salmonis LF-89 (BioModels MODEL1610250000), a genome-scale metabolic model of Piscirickettsia salmonis. It holds 3 reactions and 3 genes.

reaction | equation | compartment | EC | gene rule | PMID
rxn00829_c0: ATP:(R)-5-diphosphomevalonate carboxy-lyase (dehydrating) | 5-diphosphomevalonate + ATP → ADP (cpd00008_c0_c) + CO2 (cpd00011_c0_c) + Phosphate (cpd00009_c0_c) + Isopentenyldiphosphate | cytoplasm | 4.1.1.33 | 0000000.0.peg.582 | -
rxn01213_c0: Dimethylallyl-diphosphate:isopentenyl-diphosphate | DMAPP + Isopentenyldiphosphate → Geranyldiphosphate + PPi (cpd00012_c0_c) | cytoplasm | 2.5.1.1 | 0000000.0.peg.642 and 0000000.0.peg.917 | -
rxn01466_c0: Geranyl-diphosphate:isopentenyl-diphosphate geranyltrans-transferase | Geranyldiphosphate + Isopentenyldiphosphate → PPi (cpd00012_c0_c) + Farnesyldiphosphate | cytoplasm | 2.5.1.10 | 0000000.0.peg.642 and 0000000.0.peg.917 | -